Curated chemical-gene interactions, Comparative Toxicogenomics Database
Organism: Mus musculus

The compound results in increased phosphorylation of protein:
- Akt1, Mapk1, Mapk3 (PMID 17535857)

The compound results in increased expression of mRNA:
- Gclm, Hmox1, Nqo1 (PMID 17535857)

The compound results in increased expression of protein:
- Hmox1 (PMID 17535857)

The compound affects the localization of protein:
- Nfe2l2 (PMID 17535857)

Interactions in context:
- AKT1 protein affects the reaction [the compound results in increased expression of HMOX1 mRNA] (PMID 17535857)
- [the compound co-treated with bisdemethoxycurcumin] results in increased expression of HMOX1 mRNA (PMID 17535857)
- KEAP1 protein inhibits the reaction [the compound results in increased expression of HMOX1 mRNA] (PMID 17535857)
- NFE2L2 protein affects the reaction [the compound results in increased expression of HMOX1 mRNA] (PMID 17535857)
- PRKCD protein affects the reaction [the compound results in increased expression of HMOX1 mRNA] (PMID 17535857)
- rottlerin inhibits the reaction [the compound results in increased expression of HMOX1 mRNA] (PMID 17535857)
- rottlerin inhibits the reaction [the compound results in increased expression of HMOX1 protein] (PMID 17535857)
- Wortmannin inhibits the reaction [the compound results in increased expression of HMOX1 mRNA] (PMID 17535857)
- Wortmannin inhibits the reaction [the compound results in increased expression of HMOX1 protein] (PMID 17535857)
- [the compound co-treated with bisdemethoxycurcumin] affects the localization of NFE2L2 protein (PMID 17535857)
- the compound inhibits the reaction [Lipopolysaccharides results in increased phosphorylation of and results in increased degradation of NFKBIA protein] (PMID 18449507)
- the compound inhibits the reaction [Lipopolysaccharides results in increased expression of NOS2 mRNA] (PMID 18449507)
- the compound inhibits the reaction [Lipopolysaccharides results in increased expression of NOS2 protein] (PMID 18449507)
- the compound inhibits the reaction [Lipopolysaccharides results in increased expression of PTGS2 mRNA] (PMID 18449507)
- the compound inhibits the reaction [Lipopolysaccharides results in increased expression of PTGS2 protein] (PMID 18449507)

Compound: demethoxycurcumin (MeSH C050229)
